MNXR156563: Lipopolysaccharide with a very long O-antigenconsisting of 15 repeat unitsgroup O:62 export

Reaction: Periplasmic lipopolysaccharide group O:62 with a very long O antigen polysaccharide (MNXM1092183) [side 1] = Periplasmic lipopolysaccharide group O:62 with a very long O antigen polysaccharide (MNXM1092183) [side 2]
Mass and charge balanced. Transport between compartments.
Compounds:
- Periplasmic lipopolysaccharide group O:62 with a very long O antigen polysaccharide (MNXM1092183; biggM:LPS62_VL)

The same reaction in each source database:
- BiGG EX_LPS62_VL_e (Lipopolysaccharide with a very long O-antigenconsisting of 15 repeat unitsgroup O:62 export): Periplasmic lipopolysaccharide group O:62 with a very long O antigen polysaccharide [model boundary] = Periplasmic lipopolysaccharide group O:62 with a very long O antigen polysaccharide [extracellular]
- BiGG LPS62TVL (Lipopolysaccharide with very long O-antigen consisting of 100 repeat units group O:62 lpt translocase via ATP binding cassette): Periplasmic lipopolysaccharide group O:62 with a very long O antigen polysaccharide [extracellular] = Periplasmic lipopolysaccharide group O:62 with a very long O antigen polysaccharide [periplasm]
